Schematic drawing of the possible mechanism underlying the effects of resveratrol in relieving (a) nociceptive and(b) inflammatory pain
Modulatory Mechanism of Nociceptive Neuronal Activity by Dietary Constituent Resveratrol. Mamoru Takeda, et al. Int J Mol Sci. 2016 Oct;17(10):1702. PMC5085734, Figure 1

Schematic drawing of the possible mechanism underlying the effects of resveratrol in relieving (a) nociceptive and(b) inflammatory pain. (a) nociceptive pain. When noxious mechanical stimulation is applied to the skin, mechanosensitive ion channels (e.g., transient receptor potential ankyrin 1 (TRPA1) channels) open, activating the generator potential (depolarization). This depolarization further opens voltage-dependent sodium and potassium channels, generating action potentials. Action potentials are discharged through primary afferent fibers (Aδ- and C-fibers) to the central terminal in nociceptive neurons in the trigeminal spinal nucleus caudalis (SpVc). When action potentials are conducted to the central terminal of the SpVc, presynaptic voltage-dependent calcium channels open, leading to the release of neurotransmitters (e.g., glutamate) into the synaptic cleft, which then bind to post-synaptic (glutamate) receptors, activating excitatory post-synaptic potentials (EPSP). If the amplitude of EPSPs is over the action potential threshold, a barrage of action potentials is conducted to higher centers in the pain pathway and pain is perceived. It is possible that resveratrol suppresses both the excitability of peripheral terminals of the trigeminal nerve (by modulating both the mechanical transduction and generation of action potentials) and glutaminergic excitatory synaptic transmission of the SpVc (by inhibiting post-synaptic glutamate receptors and presynaptic Ca2+ channels). R, resveratrol; Nav, voltage-gated sodium channel; Kv, voltage-gated potassium channel; Cav, voltage-gated calcium channel; Glu, glutamate; WDR, wide dynamic range neurons; (b) Inflammatory pain. Following peripheral inflammation and/or nerve injury, inflammatory mediators, such as prostaglandin E2 (PGE2), bind to G-protein-coupled E-type prostanoid (EP) receptors and induce activation of protein kinases A and C (PKA and PKC, respectively) in nociceptive peripheral terminals, leading to phosphorylation of mechanosensitive, sodium and potassium ion channels and receptors. As a result, the activation threshold for transducer channels such as TRPA1 is reduced and the membrane excitability of the peripheral terminals increases, resulting in a high frequency of action potentials being conducted to presynaptic central terminals of the SpVc. This results in the release of a large amount of glutamate into the synaptic cleft, which binds to upregulated post-synaptic glutamate receptors, augmenting EPSPs, causing a barrage of action potentials to be conducted to higher centers of pain pathways and creating a state of heightened sensitivity termed peripheral sensitization. It is possible that chronic administration of resveratrol attenuates inflammation-induced mechanical inflammatory hyperalgesia, with this effect due primarily to suppression of the hyperexcitability of SpVc WDR neurons via inhibition of both peripheral and central cyclooxygenase (COX)-2 cascade signaling pathways. ARA, arachidonic acid. X: Suppression.
